RNA Pol II CTD phosphorylation and interaction with CE

Organism: Homo sapiens
Source: Reactome R-HSA-77075

To facilitate co-transcriptional capping, and thereby restrict the cap structure to RNAs made by RNA polymerase II, the capping enzymes bind directly to the RNA polymerase II. The C-terminal domain of the largest Pol II subunit contains several phosphorylation sites on its heptapeptide repeats. The capping enzyme guanylyltransferase and the methyltransferase bind specifically to CTD phosphorylated at Serine 5 within the CTD. Kinase subunit of TFIIH, Cdk7, catalyzes this phosphorylation event that occurs near the promoter. In addition, it has been shown that binding of capping enzyme to the Serine-5 phosphorylated CTD stimulates guanylyltransferase activity in vitro.

Part of: RNA Polymerase II Transcription

Steps in order:

Step 1: Extrusion of 5'-end of 30 nt long transcript through the pore in Pol II complex
Inputs: Pol II transcription complex containing transcript to +30
Outputs: Pol II transcription complex containing extruded transcript to +30
Takes place in: nucleoplasm
At the beginning of this reaction, 1 molecule of 'Pol II transcription complex containing transcript to +30' is present. At the end of this reaction, 1 molecule of 'Pol II transcription complex containing extruded transcript to +30' is present.
This reaction takes place in the 'nucleus' (Buratowski 2009).
Where:
  Pol II transcription complex containing transcript to +30 = complex of TFIIH, template DNA:30 nt transcript hybrid, RNA Polymerase II (unphosphorylated):TFIIF complex
  TFIIH = complex of GTF2H2, GTF2H5, ERCC2, ERCC3, GTF2H4, CAK, GTF2H1, GTF2H3
  CAK = complex of CDK7, MNAT1, CCNH
  RNA Polymerase II (unphosphorylated):TFIIF complex = complex of TFIIF, RNA Polymerase II holoenzyme complex (unphosphorylated)
  TFIIF = complex of GTF2F2, GTF2F1
  RNA Polymerase II holoenzyme complex (unphosphorylated) = complex of POLR2J, POLR2G, POLR2H, POLR2E, POLR2L, POLR2B, POLR2K, POLR2I, POLR2D, POLR2A, POLR2C, POLR2F
  Pol II transcription complex containing extruded transcript to +30 = complex of TFIIH, template DNA:30 nt transcript hybrid, RNA Polymerase II (unphosphorylated):TFIIF complex
PMID: 19941815
Follows, from another pathway: Addition of nucleotides between position +11 and +30 (in RNA Polymerase II Promoter Escape)
Followed by: step 2

Step 2: Phosphorylation (Ser5) of RNA pol II CTD
Inputs: 13 ATP + Pol II transcription complex containing extruded transcript to +30
Outputs: 13 ADP + Pol II transcription complex with (ser5) phosphorylated CTD containing extruded transcript to +30
Takes place in: nucleoplasm
Enzyme or catalyst: Pol II transcription complex containing extruded transcript to +30, protein serine/threonine kinase activity (active unit: CDK7) (EC 2.7.11.-)
Phosphorylation of serine 5 residue at the CTD of pol II largest subunit is an important step signaling the end of initiation and escape into processive elongation processes. Cdk7 protein subunit of TFIIH phosphorylates RNA Pol II CTD serine 5 residues on its heptad repeats (Buratowski 2009).
Where:
  Pol II transcription complex with (ser5) phosphorylated CTD containing extruded transcript to +30 = complex of RNA polymerase II (phosphorylated):TFIIF complex, TFIIH, template DNA:30 nt transcript hybrid
  RNA polymerase II (phosphorylated):TFIIF complex = complex of TFIIF, RNA Polymerase II holoenzyme complex (phosphorylated)
  RNA Polymerase II holoenzyme complex (phosphorylated) = complex of POLR2J, POLR2G, POLR2H, POLR2E, POLR2L, POLR2B, POLR2K, POLR2I, POLR2D, POLR2C, POLR2F, p-S5(CTD)-POLR2A
  p-S5(CTD)-POLR2A: with O-phospho-L-serine at 1843, O-phospho-L-serine at 1850, O-phospho-L-serine at 1857, O-phospho-L-serine at 1864, O-phospho-L-serine at 1871, O-phospho-L-serine at 1878, O-phospho-L-serine at 1892, O-phospho-L-serine at 1899, O-phospho-L-serine at 1906, O-phospho-L-serine at 1913, O-phospho-L-serine at 1920, O-phospho-L-serine at 1927, O-phospho-L-serine at 1934
PMID: 19941815
Followed by: step 3

Step 3: RNA Polymerase II CTD (phosphorylated) binds to CE
Inputs: RNGTT + Pol II transcription complex with (ser5) phosphorylated CTD containing extruded transcript to +30
Outputs: RNA Pol II with phosphorylated CTD: CE complex
Takes place in: nucleoplasm
At the beginning of this reaction, 1 molecule of 'mRNA capping enzyme', and 1 molecule of 'Pol II transcription complex with (ser5) phosphorylated CTD containing extruded transcript to +30' are present. At the end of this reaction, 1 molecule of 'RNA Pol II with phosphorylated CTD: CE complex' is present.
This reaction takes place in the 'nucleus'.
Where:
  RNA Pol II with phosphorylated CTD: CE complex = complex of RNA polymerase II (phosphorylated):TFIIF complex, RNGTT, TFIIH, template DNA:30 nt transcript hybrid
PMID: 24354960
Followed by: step 4

Step 4: Activation of GT
Inputs: RNA Pol II with phosphorylated CTD: CE complex
Outputs: RNA Pol II with phosphorylated CTD: CE complex with activated GT
Takes place in: nucleoplasm
At the beginning of this reaction, 1 molecule of 'RNA Pol II with phosphorylated CTD: CE complex' is present. At the end of this reaction, 1 molecule of 'RNA Pol II with phosphorylated CTD: CE complex with activated GT' is present.
This reaction takes place in the 'nucleus'.
Where:
  RNA Pol II with phosphorylated CTD: CE complex with activated GT = complex of RNA polymerase II (phosphorylated):TFIIF complex, RNGTT, TFIIH, template DNA:30 nt transcript hybrid
PMID: 24354960
Followed by: step 5

Step 5: SPT5 subunit of Pol II binds the RNA triphosphatase (RTP)
Inputs: RNMT + RNA Pol II with phosphorylated CTD: CE complex with activated GT + p-SUPT5H
Outputs: CE:Pol II CTD:Spt5 complex
Takes place in: nucleoplasm
The capping enzyme interacts with the Spt5 subunit of transcription elongation factor DSIF. This interaction may couple the capping reaction with promoter escape or elongation, thereby acting as a "checkpoint" to assure that capping has occurred before the polymerase proceeds to make the rest of the transcript (Gonatopoulos-Pournatzis et al.2011).
Where:
  p-SUPT5H: with phosphorylated residue
  CE:Pol II CTD:Spt5 complex = complex of RNGTT, RNA polymerase II (phosphorylated):TFIIF complex, TFIIH, RNMT, template DNA:30 nt transcript hybrid, p-SUPT5H
PMID: 24354960
Leads on, in another pathway, to: Capping complex formation (in mRNA Capping)

Members (27): CCNH, CDK7, ERCC2, ERCC3, GTF2F1, GTF2F2, GTF2H1, GTF2H2, GTF2H3, GTF2H4, GTF2H5, MNAT1, POLR2A, POLR2B, POLR2C, POLR2D, POLR2E, POLR2F, POLR2G, POLR2H, POLR2I, POLR2J, POLR2K, POLR2L, RNGTT, RNMT, SUPT5H